bis(4-oxyphenyl)sulfide
organism not stated, Comparative Toxicogenomics Database, MeSH C069693

Bis(4-oxyphenyl)sulfide results in increased activity of protein:
- THRA (PMID 26916392)
